A pathway curated in 76 organisms.

Members:
- 2-aminomuconic semialdehyde dehydrogenase (EC 1.2.1.32), 4 proteins: 2-aminomuconate 6-semialdehyde + NAD(+) + H2O = (2Z,4E)-2-aminomuconate + NADH + 2 H(+)

Sub-pathway: L-alanine and anthranilate from L-kynurenine
Step 1 of 1:
- Kynureninase (EC 3.7.1.3), 61 proteins: L-kynurenine + H2O = anthranilate + L-alanine + H(+); 3-hydroxy-L-kynurenine + H2O = 3-hydroxyanthranilate + L-alanine + H(+)
- Kynureninase 1 (EC 3.7.1.3), 11 proteins: L-kynurenine + H2O = anthranilate + L-alanine + H(+); 3-hydroxy-L-kynurenine + H2O = 3-hydroxyanthranilate + L-alanine + H(+)
- Kynureninase 2 (EC 3.7.1.3), 11 proteins: L-kynurenine + H2O = anthranilate + L-alanine + H(+); 3-hydroxy-L-kynurenine + H2O = 3-hydroxyanthranilate + L-alanine + H(+)

Sub-pathway: kynurenate from L-kynurenine
Step 1 of 2:
- Kynurenine--oxoglutarate transaminase 3 (EC 2.6.1.7, 4.4.1.13, 2.6.1.63), 5 proteins: L-kynurenine + 2-oxoglutarate = kynurenate + L-glutamate + H2O; L-kynurenine + glyoxylate = kynurenate + glycine + H2O; 3-hydroxy-L-kynurenine + glyoxylate = xanthurenate + glycine + H2O; an S-substituted L-cysteine + H2O = a thiol + pyruvate + NH4(+)
- Kynurenine--oxoglutarate transaminase 1 (EC 2.6.1.7, 4.4.1.13, 2.6.1.64), 3 proteins: L-kynurenine + 2-oxoglutarate = kynurenate + L-glutamate + H2O; 3-phenylpyruvate + L-glutamine = 2-oxoglutaramate + L-phenylalanine; an S-substituted L-cysteine + H2O = a thiol + pyruvate + NH4(+)
- 3-hydroxykynurenine transaminase (EC 2.6.1.63, 2.6.1.44), 2 proteins: glyoxylate + L-alanine = glycine + pyruvate; L-kynurenine + glyoxylate = kynurenate + glycine + H2O; 3-hydroxy-L-kynurenine + glyoxylate = xanthurenate + glycine + H2O; 3-hydroxy-L-kynurenine + pyruvate = xanthurenate + L-alanine + H2O; L-kynurenine + pyruvate = kynurenate + L-alanine + H2O; 2-oxobutanoate + L-alanine = (2S)-2-aminobutanoate + pyruvate; L-phenylalanine + pyruvate = 3-phenylpyruvate + L-alanine; L-serine + pyruvate = 3-hydroxypyruvate + L-alanine; L-cysteine + pyruvate = 2-oxo-3-sulfanylpropanoate + L-alanine; 3-hydroxy-L-kynurenine + oxaloacetate = 4-(2-amino-3-hydroxyphenyl)-2,4-dioxobutanoate + L-aspartate; 3-hydroxy-L-kynurenine + 3-phenylpyruvate = 4-(2-amino-3-hydroxyphenyl)-2,4-dioxobutanoate + L-phenylalanine; L-kynurenine + oxaloacetate = 4-(2-aminophenyl)-2,4-dioxobutanoate + L-aspartate; 3-phenylpyruvate + L-kynurenine = 4-(2-aminophenyl)-2,4-dioxobutanoate + L-phenylalanine
- Aromatic amino acid aminotransferase 2 (EC 2.6.1.57, 2.6.1.7), 1 protein: an aromatic L-alpha-amino acid + 2-oxoglutarate = an aromatic oxo-acid + L-glutamate; an aromatic L-alpha-amino acid + 4-methylsulfanyl-2-oxobutanoate = an aromatic oxo-acid + L-methionine; L-kynurenine + 2-oxoglutarate = kynurenate + L-glutamate + H2O
- Probable kynurenine--oxoglutarate transaminase BNA3 (EC 2.6.1.7), 1 protein: L-kynurenine + 2-oxoglutarate = kynurenate + L-glutamate + H2O
- Kynurenine aminotransferase (EC 2.6.1.-, 2.6.1.63, 2.6.1.7), 1 protein: L-kynurenine + pyruvate = kynurenate + L-alanine + H2O; L-kynurenine + 2-oxoglutarate = kynurenate + L-glutamate + H2O; L-kynurenine + glyoxylate = kynurenate + glycine + H2O; 2-oxobutanoate + L-kynurenine = (2S)-2-aminobutanoate + kynurenate + H2O; 2-oxobutanoate + L-cysteine = 2-oxo-3-sulfanylpropanoate + (2S)-2-aminobutanoate; 2-oxobutanoate + L-tyrosine = (2S)-2-aminobutanoate + 3-(4-hydroxyphenyl)pyruvate; 2-oxobutanoate + L-glutamine = 2-oxoglutaramate + (2S)-2-aminobutanoate; 2-oxobutanoate + L-methionine = (2S)-2-aminobutanoate + 4-methylsulfanyl-2-oxobutanoate; 2-oxobutanoate + L-histidine = 3-(imidazol-5-yl)pyruvate + (2S)-2-aminobutanoate; 2-oxobutanoate + L-phenylalanine = (2S)-2-aminobutanoate + 3-phenylpyruvate; indole-3-pyruvate + L-kynurenine = kynurenate + L-tryptophan + H2O; 2-oxohexanoate + L-kynurenine = L-2-aminohexanoate + kynurenate + H2O; 4-methyl-2-oxopentanoate + L-kynurenine = kynurenate + L-leucine + H2O; 2-oxopentanoate + L-kynurenine = L-2-aminopentanoate + kynurenate + H2O; L-kynurenine + oxaloacetate = kynurenate + L-aspartate + H2O; 3-phenylpyruvate + L-kynurenine = kynurenate + L-phenylalanine + H2O; 3-(4-hydroxyphenyl)pyruvate + L-kynurenine = kynurenate + L-tyrosine + H2O
- Kynurenine--oxoglutarate transaminase (EC 2.6.1.7, 4.4.1.13, 2.6.1.64), 1 protein: L-kynurenine + 2-oxoglutarate = kynurenate + L-glutamate + H2O; 3-phenylpyruvate + L-glutamine = 2-oxoglutaramate + L-phenylalanine; an S-substituted L-cysteine + H2O = a thiol + pyruvate + NH4(+)

Pathway: L-kynurenine degradation (amino-acid degradation).
